pyruvate-derived opine biosynthesis II (marine invertebrates)

Organisms with evidence: Pecten maximus, Agrobacterium tumefaciens (strain 15955), Marphysa sanguinea, Halichondria japonica, Arabella iricolor, Cellana grata
Source: MetaCyc
The source copy stores no step order; order and directions below are inferred from shared metabolites.

Reactions in order:
1. L-arginine + pyruvate + NADH + H+ => D-octopine + NAD+ + H2O (EC 1.5.1.11; 1.5.1.11-RXN)
   enzyme: D-octopine synthase [Pecten maximus], encoded by odh1 (Q9BHM6); inhibited by 5,5'-dithio-bis-2-nitrobenzoate, N-ethylmaleimide, p-chloromercuriphenylsulfonate, phthalaldehyde, δ-guanidinovalerate, pyruvate, propanoate, L-arginine, agmatine (competitive)
   enzyme: D-octopine synthase [Agrobacterium tumefaciens], encoded by ocs (P0A395); inhibited by 6-aminohexanoate (competitive), NADP+ (uncompetitive)
2. pyruvate + L-alanine + NADH + H+ => alanopine + H2O + NAD+ (EC 1.5.1.17; ALANOPINE-DEHYDROGENASE-RXN)
   enzyme: alanopine synthase [Marphysa sanguinea], encoded by St/AlDH (A0A9I9), AlDH (A0A9J0)
3. H+ + NADH + pyruvate + glycine => H2O + NAD+ + strombine (EC 1.5.1.22; STROMBINE-DEHYDROGENASE-RXN)
   enzyme: strombine synthase [Marphysa sanguinea], encoded by St/AlDH (A0A9I9)
4. H+ + NADH + pyruvate + taurine => H2O + NAD+ + tauropine (EC 1.5.1.23; TAUROPINE-DEHYDROGENASE-RXN)
   enzyme: tauropine synthase [Halichondria japonica], encoded by tadh (Q60FC7)
   enzyme: tauropine synthase [Arabella iricolor], encoded by tadh (Q8T882)
5. NADH + pyruvate + β-alanine + H+ => H2O + NAD+ + β-alanopine (EC 1.5.1.26; BETA-ALANOPINE-DEHYDROGENASE-RXN)
   enzyme: β-alanopine synthase [Cellana grata], encoded by beta-AlDH (A9CQJ3)

Genes (6): odh1, ocs, St/AlDH, AlDH, tadh, beta-AlDH

Identifier: PWY-7351
Pathway class: Fermentation of Pyruvate
Expected taxonomic range: Echinodermata; Porifera; Cnidaria; Protostomia
